Pathway figure: Proposed biosynthetic pathway for galantamine
Paper: Transcriptome Analysis and Metabolic Profiling of Lycoris Radiata. Chang Ha Park, et al. Biology (Basel). 2019 Sep;8(3):63. PMC6784096, F1
Text mining of the figure suggests these Homo sapiens genes: NR4A3

Caption: Proposed biosynthetic pathway for galantamine. Enzymes involved in the pathway are indicated in red. PAL, phenylalanine ammonia lyase; C4H, trans-cinnamate 4-monooxygenase; C3H, p-coumarate 3-hydroxylase; TYDC, tyrosine decarboxylase; NNR, noroxomaritidine/norcraugsodine reductase; N4OMT, norbelladine 4′-O-methyltransferase.
